Protein complexes predicted from mass spectrometry experiments, hu.MAP 3.0, confidence level 4 of 6 (1 is the highest)
Organism: Homo sapiens
Each line gives the genes, then the name.

ZSCAN12, DMKN, SLCO6A1, RNASE7 -> Complex 09049.1
ZNF622, MUS81 -> Complex 09050.1
KMT2D, SETD1A, KDM6A, HCFC1, ATN1, WDR5, KMT2A, NCOA6, RBBP5, KMT2C, BOD1L1, BOD1, DPY30, CXXC1, ASH2L, SETD1B, HCFC2 -> Complex 09051.1
IDH3G, GUK1, PCK2, TRMT5, FAHD1, ABHD11 -> Complex 09052.1
TNPO2, BTAF1, IPO8, GSDME, RANBP6, SPN, PEX19, EIF2B2, KNTC1, EIF2B1, HEATR3, NOP9, SLC39A11, MIGA1, CIP2A, TNPO1, HOOK2, VSIG2, IPO9, XPO4, XPO5, FAM114A2, DIAPH3, EXOG, TNPO3 -> Complex 09053.1
PPIB, NID2, LAMA4, PILRA -> Complex 09054.1
DDX51, NSD1, NHP2, DDX52 -> Complex 09055.1
EEFSEC, UTP14C, UTP14A, PNO1, ABCF2 -> Complex 09056.1
POLR3A, POLR1C, PFDN6, POLR3G, POLR1G, CRCP, URI1, POLR1A, POLR3D, POLR1D, POLR2E, POLR2H, POLR2K, POLR2F, POLR2L, POLR1F, DNAAF10, POLR3GL, POLR3C, RPAP1, POLR1E, POLR3F, RPAP3, GPN2, POLR1B, GPN1, PDRG1, POLR3E, POLR3B, PIH1D1, RRN3, POLR1H, UXT, GPN3, POLR3K, POLR3H -> Complex 09057.1
UNG, CAMK2B, CAMK2G, CAMK2D -> Complex 09058.1
BRINP2, RDH14, QPCTL -> Complex 09059.1
SAFB2, SAFB -> Complex 09060.1
SCARA5, TXN2, TXNIP -> Complex 09061.1
ZNF253, ZNF324, ZNF888, ZNF12, ZNF528, SPIN3, ZNF324B -> Complex 09062.1
OLFM2, OS9, FOXRED2 -> Complex 09063.1
NRGN, TRIM62, YJU2 -> Complex 09064.1
SREBF2, PDE3B, TMEM201, RDH10, LGR4 -> Complex 09065.1
ABCA8, CST4, CST1, CRH, PLEKHG6, RNF141, CRYGN, BPIFA2 -> Complex 09066.1
MAP1A, CAPN10 -> Complex 09067.1
SVIL, CFL2 -> Complex 09068.1
TCL1A, ODR4, UFSP2, DNMT3B, PCDHA4, PCDHA1, DNMT3A -> Complex 09069.1
TCERG1, METAP1, ZNG1F, NUBPL, ZNG1A -> Complex 09070.1
CBX5, CBX1, CBX3, ZNF776, ADNP2, ZNF280C, ADNP, SUV39H2, ZNF581 -> Complex 09071.1
GDF9, ZNF691, NARF -> Complex 09072.1
BCR, AHDC1, SCAI -> Complex 09073.1
FNTA, FNTB, PGGT1B, DGKZ, PTP4A1, NAP1L4 -> Complex 09074.1
TBXA2R, LRRC10, SUGT1 -> Complex 09075.1
LDB3, LATS1, MYL1, MYH3, PYGM, MYH7, MYH6, MYH8, NEB, ACTN2, TNNT3, MYOM1, MYOM2, MYBPC1, TLE3, MYBPC2, HIF1A, TSPAN33, TTN, MYL11, RSPH6A, MYOZ1, LATS2, MYH13, MYH4 -> Complex 09076.1
METAP1D, LRRC56 -> Complex 09077.1
BTN1A1, RNPEPL1, DKK4 -> Complex 09078.1
MAGEB2, ZNF800, SDAD1 -> Complex 09079.1
SMAD9, ZFYVE9, SMAD3, SMAD2, LCTL, SMAD5, SEMA4A, LEMD3 -> Complex 09080.1
ACKR2, WFS1, PRELP, TTC39A -> Complex 09081.1
FLNA, ACTG1, MICAL3 -> Complex 09082.1
IL12A, FAM217B, F11R -> Complex 09083.1
EGR1, NAB1, PRICKLE4 -> Complex 09084.1
IPO8, ZFP1 -> Complex 09085.1
SH2B2, IRF6, NMT2, TJP3, PRPS2, PRPS1L1, PRPSAP1, ELF2, TRIM7, ACSS2 -> Complex 09086.1
CYP24A1, LARS2, SUSD4, CBR4, HSD17B8, MOCOS -> Complex 09087.1
GYPB, PTAFR, EIF2B2, EIF2B5, EIF2B1, BZW1, EIF2B3, EIF2B4, EXOG, BZW2 -> Complex 09088.1
